Target: DSCC1
Organism: Homo sapiens
Identifier: Q9BVC3
Protein name: Sister chromatid cohesion protein DCC1

Regulation collected from pathway and interaction resources:
- E2F1 (Transcription factor E2F1) induces transcription of DSCC1 [ENCODE-proximal, ExTRI, NTNU.Curated; PMID 24465681]
- E2F4 (Transcription factor E2F4) regulates transcription of DSCC1 [ENCODE-proximal, HTRIdb, PAZAR, ReMap, DoRothEA confidence B; PMID 17531812]
- ESR1 (Estrogen receptor) regulates transcription of DSCC1 [HTRIdb; PMID 18414489]
- Binding partners, no direction known: CHTF8 [HINT, HPRD; PMID 12930902, 33961781]

Intercellular roles and location: intracellular